Reaction: Vitamin B12 + 2-Hydroxypropylphosphonate <-> 2-Phosphonoacetaldehyde + Methylcobalamin (SABIO-RK)